Pathway figure: Acetyl-Phosphate Is Not a Global Regulatory Bridge between Virulence and Central Metabolism in Borrelia burgdorferi
Paper: Acetyl-Phosphate Is Not a Global Regulatory Bridge between Virulence and Central Metabolism in Borrelia burgdorferi . Crystal L. Richards, et al. PLoS One. 2015;10(12):e0144472. PMC4683003, F1
Automatic matches of the figure's words to Homo sapiens gene names (unchecked): IDI1, PMVK, MVK

Caption: A schematic diagram showing the proposed pathway for the conversion of acetate to C55-P and its role in cell wall biogenesis. Mevalonate, the intermediate that was added to the plating BSK II to isolate mutants, is highlighted. The genes ackA and pta are highlighted by shadowing.
